Drug: Tecovirimat hydrate (JAN)
KEGG drug D11557
Also called: Tecovirimat monohydrate; Tpoxx (TN); Tepoxx (TN)

## Properties
- Formula: C19H15F3N2O3. H2O
- Exact mass: 394.1140
- Mol weight: 394.34

## Efficacy
- Antiviral

## Diseases
- Smallpox

## Targets
- orthopoxvirus VP37 protein

## Interactions
- CYP induction: CYP3A4, CYP2B6
- CYP inhibition: CYP2C8, CYP2C19

## Class
- Metabolizing enzyme inhibitor
- DG01641  CYP2C8 inhibitor
- DG01933  CYP2C19 inhibitor
- Metabolizing enzyme inducer
- DG02891  CYP2B6 inducer
- DG02853  CYP3A/CYP3A4 inducer
- DG01635  CYP3A4 inducer

## Classification
- Anatomical Therapeutic Chemical (ATC) classification > J ANTIINFECTIVES FOR SYSTEMIC USE > J05 ANTIVIRALS FOR SYSTEMIC USE > J05A DIRECT ACTING ANTIVIRALS > J05AX Other antivirals > J05AX24 Tecovirimat
- Therapeutic category of drugs in Japan > 6  Agents against pathologic organisms and parasites > 62  Chemotherapeutics > 625  Antivirals > 6250  Antivirals
- Drug groups > Metabolizing enzyme inhibitor > DG01641  CYP2C8 inhibitor > DG03049  Tecovirimat
- Drug groups > Metabolizing enzyme inhibitor > DG01933  CYP2C19 inhibitor > DG03049  Tecovirimat
- Drug groups > Metabolizing enzyme inducer > DG02891  CYP2B6 inducer > DG03049  Tecovirimat
- Drug groups > Metabolizing enzyme inducer > DG02853  CYP3A/CYP3A4 inducer > DG01635  CYP3A4 inducer > DG03049  Tecovirimat
- Antimicrobials > Antivirals > Entry, fusion or uncoating inhibitor > Herpesvirus glycoprotein
- New drug approvals in the USA [br08319.html] > New molecular entities and new therapeutic biological products
- New drug approvals in Europe [br08329.html] > European public assessment reports (EPAR) authorised medicine
- New drug approvals in Japan [br08318.html] > Drugs with new active ingredients
- New drug approvals in the USA, Europe and Japan [br08328.html] > Approval dates by FDA, EMA and PMDA
- Drug metabolizing enzymes and transporters [br08309.html] > Drug metabolizing enzymes

## Comment
- Therapeutic category: 6250
- ATC code: J05AX24
- Chemical structure group: DG03049
- Product (DG03049): D11557<JP/US>

## Cross-references
- CAS: 1162664-19-8
- PubChem: 384585533
